Fetal tissue
Organism: Homo sapiens
Source: UniProt tissue, tissue

Members (4):
- BBS1, MS4A6E, SEPTIN9, TP73